Pathway figure: Synthesis of GDP‐L‐fucose by the de novo and salvage pathway
Paper: A spoonful of L‐fucose—an efficient therapy for GFUS‐CDG, a new glycosylation disorder. René G Feichtinger, et al. EMBO Mol Med. 2021 Sep 7;13(9):e14332. PMC8422078, F1
Candidate Homo sapiens genes, from OCR of the figure and alias matching: FPGT, FUOM, SLC35H1, SLC35C1, GMDS, FUCA1, GFUS, POFUT1

Caption: Shown are the two metabolic pathways for GDP‐L‐fucose synthesis by the salvage and de novo pathways. In the salvage pathway, fucose obtained from diet or lysosomal degradation is converted to GDP‐fucose in two steps by L‐fucose kinase (FCSK) followed by fucose‐1‐phosphate guanylyltransferase (FPGT). In the de novo synthesis, which is responsible for most of the GDP‐fucose yielded, GDP‐fucose is obtained from GDP‐D‐mannose. The enzymes involved are GDP‐D‐mannose‐4,6‐dehydratase (GMDS) and GDP‐L‐fucose synthase (GFUS). GDP‐fucose is then transported to the endoplasmic reticulum (ER) and to the Golgi by transporters SLC35C2 and SLC35C1, respectively. Genes with previously described disease‐causing mutations are indicated by their respective MIM numbers.
